Trichlorfon
Rhamdia quelen, Comparative Toxicogenomics Database, MeSH D014236

Effects on cell and tissue processes:
- Trichlorfon results in decreased cell redox homeostasis, in Liver (PMID 30481498)
- Trichlorfon results in decreased cell redox homeostasis, in Gills (PMID 30481498)
- [Trichlorfon results in decreased cell redox homeostasis] which results in decreased abundance of Sulfhydryl Compounds, in Liver (PMID 30481498)
- [Trichlorfon results in decreased cell redox homeostasis] which results in decreased abundance of Sulfhydryl Compounds, in Gills (PMID 30481498)
- Trichlorfon results in increased lipid oxidation, in Liver (PMID 30481498)
- Trichlorfon results in increased lipid oxidation, in Gills (PMID 30481498)
- [Trichlorfon results in increased lipid oxidation] which results in increased abundance of Thiobarbituric Acid Reactive Substances, in Liver (PMID 30481498)
- [Trichlorfon results in increased lipid oxidation] which results in increased abundance of Thiobarbituric Acid Reactive Substances, in Gills (PMID 30481498)
- Trichlorfon results in increased negative regulation of P-type sodium:potassium-exchanging transporter activity, in Liver (PMID 30481498)
- Trichlorfon results in increased negative regulation of P-type sodium:potassium-exchanging transporter activity, in Gills (PMID 30481498)
- Trichlorfon results in increased negative regulation of pyruvate kinase activity, in Liver (PMID 30481498)
- Trichlorfon results in increased negative regulation of pyruvate kinase activity, in Gills (PMID 30481498)
- Trichlorfon results in decreased phosphocreatine metabolic process, in Liver (PMID 30481498)
- Trichlorfon results in decreased phosphocreatine metabolic process, in Gills (PMID 30481498)
